SynGO synapse annotation of Syp
Organism: Rattus norvegicus
Type: Gene Ontology causal activity model
Rationale: In this reference paper, Jahn et al. investigate the distribution of synaptophysin by subcellular fractionation, immunoblotting and immunostaining of coronal sections of rat brain. Additionally, solubilization studies (with Triton X-114 phase separation) and controlled proteolysis of intact and solubilized synaptic vesicles reveal that synaptophysin is an integral vesicular protein. 2/9/2017 Pim - Based on the known transmembrane topology of the protein, the "integral component of ... membrane" term was chosen.. Experimental description: Materials and Methods: Isolation of Synaptic Vesicles. Isolation of synaptic vesicles was performed by the procedure of Nagy et al. (16) as adapted by Huttner et al. (12) with minor modifications. All procedures were carried out at 4°C. Briefly, cerebral cortices of 14 rats were homogenized in 150 ml of 0.32 M sucrose containing 0.1 mM phenylmethylsulfonyl fluoride by 10 strokes at 900 rpm in a glass/teflon homogenizer. Abstract: A protein with an apparent molecular mass of 38,000 daltons designated p38 was found in synaptic vesicles from rat brain.

Annotated activities:
1. activity of Syp [cell fractionation, cell-free assay, immunodetection assay, microscopy, qualitative western immunoblotting: PMID 3923488]
   occurs in: synaptic vesicle membrane (part of brain) [PMID 3923488]

2. activity of Syp [cell fractionation, cell-free assay, immunodetection assay, microscopy, qualitative western immunoblotting: PMID 3923488]
   occurs in: synaptic vesicle membrane (part of retina) [PMID 3923488]

3. activity of Syp [cell fractionation, cell-free assay, immunodetection assay, microscopy, qualitative western immunoblotting: PMID 3923488]
   occurs in: synaptic vesicle membrane (part of spinal cord) [PMID 3923488]

Gene products: Syp